Relations of Homo sapiens SNORD115-32 in Comparative Toxicogenomics Database, through Pathway Commons

SNORD115-32 is affected by doxorubicin [PMID 26842497]; fulvestrant [PMID 31601247].